Caption: Major metabolic fluxes (μmol/g tissue/min) in neuron-astrocyte coupling for resting conditions. The fluxes were calculated with the objective of maximizing the glutamate/glutamine/GABA cycle fluxes between the two cell types with subsequent minimization of Euclidean norm of fluxes, using the uptake rates given in Table 1 as constraints. Thick arrows show uptake and release reactions. Dashed arrows indicate shuttling of metabolites between the two cell types. Only key pathway fluxes are represented here for simplicity. The flux distributions for all the reactions listed in Additional File are given in Additional File :Supplementary Table 3.
Paper: Reconstruction and flux analysis of coupling between metabolic pathways of astrocytes and neurons: application to cerebral hypoxia. Tunahan Çakιr, et al. Theor Biol Med Model. 2007;4:48-48. PMC2246127, Figure 2
Pathway figure: Major metabolic fluxes (μmol/g tissue/min) in neuron-astrocyte coupling for resting conditions
